tyrphostin A23
Rattus norvegicus, Comparative Toxicogenomics Database, MeSH C060641

Effects on cell and tissue processes:
- tyrphostin A23 inhibits the reaction [[Sodium Chloride deficiency results in increased hypotonic response] which results in increased secretion of Taurine], in Hippocampus (PMID 11512036)
